# methanol:NAD+ oxidoreductase
KEGG reaction R00605

[Equation]
Methanol + NAD+ <=> Formaldehyde + NADH + H+

[Compounds]
* NAD+ (C00003, C21H28N7O14P2)
* NADH (C00004, C21H29N7O14P2)
* Formaldehyde (C00067, CH2O)
* H+ (C00080, H)
* Methanol (C00132, CH4O)

[Substrate-product pairs]
* NAD+ / NADH (RC00001)
* Formaldehyde / Methanol (RC00034)

[Pathways]
* Methane metabolism (map00680)
* Metabolic pathways (map01100)
* Microbial metabolism in diverse environments (map01120)

[Enzymes]
* methanol dehydrogenase (EC 1.1.1.244)

[Orthologs]
* methanol dehydrogenase (mdh, K00093)

[Cross-references]
* RHEA: 19404
